Working model for ADAM12 during proliferation in preadipocytes
Knockdown of a disintegrin A metalloprotease 12 (ADAM12) during adipogenesis reduces cell numbers, delays differentiation, and increases lipid accumulation in 3T3-L1 cells. Chantal A. Coles, et al. Mol Biol Cell. 2018 Aug 1;29(15):1839-1855. PMC6085825, F11

Working model for ADAM12 during proliferation in preadipocytes. Active ADAM12 cleaves IGFBP3 and IGFBP5 to release the potent regulator of growth IGF into the extracellular matrix (). IGF is free to bind to IGFR on the cell surface stimulating proliferation of preadipocytes through the mTOR signaling pathway. Knockdown of ADAM12 results in reduced proliferation and regulation of the IGF1 mTOR signaling pathway. We propose knockdown of ADAM12 results in reduced cleavage of IGFBP, particularly IGFBP3 and IGFBP5, to make IGF1 available to IGFR on the cell surface reducing mTOR signaling and proliferation of preadipocytes. (ADAM12: a disintegrin and metalloprotease 12; IGFBP3: insulin-like growth factor binding protein 3; IGFBP5: insulin-like growth factor binding protein 5; IGF: insulin growth factor; IGFR: insulin growth factor receptor; mTOR: mechanistic target of rapamycin).

Possible Mus musculus genes, matched automatically to the figure's text: Adam12, Mtor, Igf1
